Multidrug resistance-associated protein 4 (ABCC4, UniProt O15439)

Organism: Homo sapiens

Transport
Acetaminophen cystein [Liver, Cytoplasm] + Water [Liver, Cytoplasm] + Adenosine triphosphate [Liver, Cytoplasm] => Acetaminophen cystein [Extracellular Space] + Phosphate [Liver, Cytoplasm] + Adenosine diphosphate [Liver, Cytoplasm]; enzyme in Liver, Hepatocyte, Cell Membrane

Function
May be an organic anion pump relevant to cellular detoxification